A human disease entry

Genes:
YIF1B (Yip1 interacting factor homolog B, membrane trafficking protein)

This disease is Kaya-Barakat-Masson syndrome.
KEGG disease H02726
Category: Congenital malformation

Kaya-Barakat-Masson syndrome (KABAMAS) is a recently identified neurodevelopmental disorder characterized by severe global developmental delay, epilepsy, movement disorder,  and microcephaly. It has been reported that mutations in YIF1B cause this syndrome. YIF1B encodes a trafficking protein involved in anterograde traffic from the endoplasmic reticulum to the cell membrane, and in Golgi apparatus morphology.

Classification:
Human diseases in ICD-11 classification > 20 Developmental anomalies > Multiple developmental anomalies or syndromes > LD20  Syndromes with central nervous system anomalies as a major feature

Cross-references:
ICD-11: LD20.2
OMIM: 619125

References:
AlMuhaizea M et al. Truncating mutations in YIF1B cause a progressive encephalopathy with various degrees of mixed movement disorder, microcephaly, and epilepsy. Acta Neuropathol 139:791-794 (2020) doi:10.1007/s00401-020-02128-8
Diaz J et al. YIF1B mutations cause a post-natal neurodevelopmental syndrome associated with Golgi and primary cilium alterations. Brain 143:2911-2928 (2020) doi:10.1093/brain/awaa235
Sanri A et al. YIF1B-related Kaya-Barakat-Masson Syndrome: Report of a new patient and literature review. Eur J Med Genet 66:104751 (2023) doi:10.1016/j.ejmg.2023.104751
